PTPRM (protein tyrosine phosphatase, receptor type, M)
Signalling relations curated in SPIKE. Organism: Homo sapiens.

Downstream: PTPRM activates (+) CTNND1. Extracted automatically from Kegg XML filespath:hsa04520
Downstream: PTPRM activates (+) CTNNB1. Extracted automatically from Kegg XML filespath:hsa04520
Interacts with: PTPRM [PMID 15978577]; PTPRM [PMID 15978577]